Reaction: 4-beta-D-mannan mannanohydrolase
KEGG reaction R08612

Equation
1,4-beta-D-Mannan + H2O <=> 1,4-beta-D-Mannooligosaccharide + 1,4-beta-D-Mannan

Compounds
- H2O (C00001, H2O)
- 1,4-beta-D-Mannan (C02492, (C6H10O5)n)
- 1,4-beta-D-Mannooligosaccharide (C17207, H2O(C6H10O5)n)

Substrate-product pairs
- 1,4-beta-D-Mannan / 1,4-beta-D-Mannooligosaccharide (RC00467)

Enzymes
- mannan endo-1,4-beta-mannosidase (EC 3.2.1.78)
